(16Z,19Z,22Z,25Z,28Z,31Z)-tetratriacontahexaenoyl-CoA + malonyl-CoA + H(+) = 3-oxo-(18Z,21Z,24Z,27Z,30Z,33Z)-hexatriacontahexaenoyl-CoA + CO2 + CoA
Rhea reaction RHEA:36995

Left side:
- (16Z,19Z,22Z,25Z,28Z,31Z)-tetratriacontahexaenoyl-CoA [(16Z,19Z,22Z,25Z,28Z,31Z)-tetratriacontahexaenoyl-CoA(4−)]: CHEBI:74319; formula C55H86N7O17P3S, charge -4; SMILES CC/C=C\C/C=C\C/C=C\C/C=C\C/C=C\C/C=C\CCCCCCCCCCCCCCC(=O)SCCNC(=O)CCNC(=O)[C@H](O)C(C)(C)COP(=O)([O-])OP(=O)([O-])OC[C@H]1O[C@@H](n2cnc3c(N)ncnc32)[C@H](O)[C@@H]1OP(=O)([O-])[O-]
- malonyl-CoA [malonyl-CoA(5−)]: CHEBI:57384; formula C24H33N7O19P3S, charge -5; SMILES CC(C)(COP(=O)([O-])OP(=O)([O-])OC[C@H]1O[C@@H](n2cnc3c(N)ncnc32)[C@H](O)[C@@H]1OP(=O)([O-])[O-])[C@@H](O)C(=O)NCCC(=O)NCCSC(=O)CC(=O)[O-]
- H(+) [hydron]: CHEBI:15378; formula H, charge 1; SMILES [H+]
Right side:
- 3-oxo-(18Z,21Z,24Z,27Z,30Z,33Z)-hexatriacontahexaenoyl-CoA [(18Z,21Z,24Z,27Z,30Z,33Z)-3-oxohexatriacontahexaenoyl-CoA(4−)]: CHEBI:74320; formula C57H88N7O18P3S, charge -4; SMILES CC/C=C\C/C=C\C/C=C\C/C=C\C/C=C\C/C=C\CCCCCCCCCCCCCCC(=O)CC(=O)SCCNC(=O)CCNC(=O)[C@H](O)C(C)(C)COP(=O)([O-])OP(=O)([O-])OC[C@H]1O[C@@H](n2cnc3c(N)ncnc32)[C@H](O)[C@@H]1OP(=O)([O-])[O-]
- CO2 [carbon dioxide]: CHEBI:16526; formula CO2, charge 0; SMILES O=C=O
- CoA [coenzyme A(4−)]: CHEBI:57287; formula C21H32N7O16P3S, charge -4; SMILES CC(C)(COP(=O)([O-])OP(=O)([O-])OC[C@H]1O[C@@H](n2cnc3c(N)ncnc32)[C@H](O)[C@@H]1OP(=O)([O-])[O-])[C@@H](O)C(=O)NCCC(=O)NCCS
Reaction SMILES (left to right): CC/C=C\C/C=C\C/C=C\C/C=C\C/C=C\C/C=C\CCCCCCCCCCCCCCC(=O)SCCNC(=O)CCNC(=O)[C@H](O)C(C)(C)COP(=O)([O-])OP(=O)([O-])OC[C@H]1O[C@@H](N2C=NC3=C2N=CN=C3N)[C@H](O)[C@@H]1OP(=O)([O-])[O-].CC(C)(COP(=O)([O-])OP(=O)([O-])OC[C@H]1O[C@@H](N2C=NC3=C2N=CN=C3N)[C@H](O)[C@@H]1OP(=O)([O-])[O-])[C@@H](O)C(=O)NCCC(=O)NCCSC(=O)CC(=O)[O-].[H+]>>CC/C=C\C/C=C\C/C=C\C/C=C\C/C=C\C/C=C\CCCCCCCCCCCCCCC(=O)CC(=O)SCCNC(=O)CCNC(=O)[C@H](O)C(C)(C)COP(=O)([O-])OP(=O)([O-])OC[C@H]1O[C@@H](N2C=NC3=C2N=CN=C3N)[C@H](O)[C@@H]1OP(=O)([O-])[O-].O=C=O.CC(C)(COP(=O)([O-])OP(=O)([O-])OC[C@H]1O[C@@H](N2C=NC3=C2N=CN=C3N)[C@H](O)[C@@H]1OP(=O)([O-])[O-])[C@@H](O)C(=O)NCCC(=O)NCCS
Status: approved, chemically balanced.
Gene Ontology function: GO:0009922 fatty acid elongase activity
Specific form of: a very-long-chain acyl-CoA + malonyl-CoA + H(+) = a very-long-chain 3-oxoacyl-CoA + CO2 + CoA (RHEA:32727)

Enzymes curated in Swiss-Prot (4 proteins, 4 organisms):
- Homo sapiens (Human): ELOVL4, Very long chain fatty acid elongase 4 (Q9GZR5; physiological direction left-to-right; by similarity)
- Macaca fascicularis (Crab-eating macaque) (Cynomolgus monkey): ELOVL4, Very long chain fatty acid elongase 4 (Q95K73; physiological direction left-to-right; by similarity)
- Macaca mulatta (Rhesus macaque): ELOVL4, Very long chain fatty acid elongase 4 (Q3S8M4; physiological direction left-to-right; by similarity)
- Mus musculus (Mouse): Elovl4, Very long chain fatty acid elongase 4 (Q9EQC4; physiological direction left-to-right; curator inference; PMID:22158834)

Literature: PMID:22158834
